Solute carrier family 7 (Cationic amino acid transporter, y+ system), member 3 (gene SLC7A3, UniProt A0JNF2, BMDBP01637)

Organism: Bos taurus
Type: enzyme
General function: Amino acid transport and metabolism

Associated metabolites
L-Lysine; L-Arginine; trans-Aconitic acid